MNXR172478: mycothione reductase

Reaction: Desmyoinositol mycothione (MNXM1099937) + thio-NADPH (MNXM165178) = 2 Desmyoinositol mycothiol (MNXM1099938) + thio-NADP (MNXM1106942)
Not balanced or not checked.
Compounds:
- Desmyoinositol mycothione (MNXM1099937; sabiorkM:30502)
- thio-NADPH (MNXM165178; sabiorkM:22886)
- Desmyoinositol mycothiol (MNXM1099938; sabiorkM:30503)
- thio-NADP (MNXM1106942; sabiorkM:20882), C21H29N7O16P3S, charge 1, SMILES N=C(S)C1=C[N+]([C@@H]2O[C@H](COP(=O)(O)OP(=O)(O)OC[C@H]3O[C@@H](N4C=NC5=C(N)N=CN=C54)[C@H](OP(=O)(O)O)[C@@H]3O)[C@@H](O)[C@H]2O)=CC=C1
EC numbers: 1.8.1.15 (mycothione reductase)

The same reaction in each source database:
- SABIO-RK 14642: H+ + thio-NADPH + Desmyoinositol mycothione = thio-NADP+ + 2 Desmyoinositol mycothiol
